Stearoyl-CoA + NADPH + H+ + Oxygen <=> Oleoyl-CoA + NADP+ + 2 H2O
KEGG reaction R12048

Equation:
Stearoyl-CoA + NADPH + H+ + Oxygen <=> Oleoyl-CoA + NADP+ + 2 H2O

Compounds:
- H2O (C00001, H2O)
- NADPH (C00005, C21H30N7O17P3)
- NADP+ (C00006, C21H29N7O17P3)
- Oxygen (C00007, O2)
- H+ (C00080, H)
- Stearoyl-CoA (C00412, C39H70N7O17P3S)
- Oleoyl-CoA (C00510, C39H68N7O17P3S)

Substrate-product pairs:
- Stearoyl-CoA / Oleoyl-CoA (RC00917)

Pathways:
- Biosynthesis of unsaturated fatty acids (map01040)
- Fatty acid metabolism (map01212)

Enzymes:
- (EC 1.14.19.-)

Orthologs:
- NADPH-dependent stearoyl-CoA 9-desaturase (desA3, K22769)
- stearoyl-CoA 9-desaturase NADPH oxidoreductase (K22770)

Comment:
- NADPH-dependent stearoyl-CoA 9-desaturase
